Curated chemical-gene interactions, Comparative Toxicogenomics Database
Organism: Homo sapiens

Interactions in context:
- the compound promotes the reaction [TNFSF10 protein affects the localization of AIFM1 protein] (PMID 15688023)
- the compound promotes the reaction [TNFSF10 protein results in increased cleavage of BID protein] (PMID 15688023)
- the compound promotes the reaction [TNFSF10 protein results in increased cleavage of CASP3 protein] (PMID 15688023)
- the compound promotes the reaction [TNFSF10 protein results in increased cleavage of CASP8 protein] (PMID 15688023)
- the compound promotes the reaction [TNFSF10 protein results in increased cleavage of CASP9 protein] (PMID 15688023)
- the compound promotes the reaction [TNFSF10 protein affects the localization of CYCS protein] (PMID 15688023)
- the compound promotes the reaction [TNFSF10 protein affects the localization of DIABLO protein] (PMID 15688023)
- the compound promotes the reaction [TNFSF10 protein affects the localization of HTRA2 protein] (PMID 15688023)
- the compound promotes the reaction [TNFSF10 protein results in increased cleavage of PARP1 protein] (PMID 15688023)

Compound: 5,6-dichlorobenzimidazole (MeSH C110962)
